Target: TRIM11
Organism: Homo sapiens
Identifier: Q96F44
Protein name: E3 ubiquitin-protein ligase TRIM11

Regulation collected from pathway and interaction resources:
1. BIRC6+RPS27A complex activates TRIM11 [SIGNOR; PMID 34199813]
2. BIRC6+UBA52 complex activates TRIM11 [SIGNOR; PMID 34199813]
3. BIRC6+UBB complex activates TRIM11 [SIGNOR; PMID 34199813]
4. BIRC6+UBC complex activates TRIM11 [SIGNOR; PMID 34199813]
5. RPS27A+UBE2A complex activates TRIM11 [SIGNOR; PMID 34199813]
6. RPS27A+UBE2B complex activates TRIM11 [SIGNOR; PMID 34199813]
7. RPS27A+UBE2C complex activates TRIM11 [SIGNOR; PMID 34199813]
8. RPS27A+UBE2D1 complex activates TRIM11 [SIGNOR; PMID 34199813]
9. RPS27A+UBE2D2 complex activates TRIM11 [SIGNOR; PMID 34199813]
10. RPS27A+UBE2D3 complex activates TRIM11 [SIGNOR; PMID 34199813]
11. RPS27A+UBE2D4 complex activates TRIM11 [SIGNOR; PMID 34199813]
12. RPS27A+UBE2E1 complex activates TRIM11 [SIGNOR; PMID 34199813]
13. RPS27A+UBE2E2 complex activates TRIM11 [SIGNOR; PMID 34199813]
14. RPS27A+UBE2E3 complex activates TRIM11 [SIGNOR; PMID 34199813]
15. RPS27A+UBE2G1 complex activates TRIM11 [SIGNOR; PMID 34199813]
16. RPS27A+UBE2G2 complex activates TRIM11 [SIGNOR; PMID 34199813]
17. RPS27A+UBE2H complex activates TRIM11 [SIGNOR; PMID 34199813]
18. RPS27A+UBE2I complex activates TRIM11 [SIGNOR; PMID 34199813]
19. RPS27A+UBE2J1 complex activates TRIM11 [SIGNOR; PMID 34199813]
20. RPS27A+UBE2J2 complex activates TRIM11 [SIGNOR; PMID 34199813]
21. RPS27A+UBE2K complex activates TRIM11 [SIGNOR; PMID 34199813]
22. RPS27A+UBE2L3 complex activates TRIM11 [SIGNOR; PMID 34199813]
23. RPS27A+UBE2L5 complex activates TRIM11 [SIGNOR; PMID 34199813]
24. RPS27A+UBE2L6 complex activates TRIM11 [SIGNOR; PMID 34199813]
25. RPS27A+UBE2M complex activates TRIM11 [SIGNOR; PMID 34199813]
26. RPS27A+UBE2N complex activates TRIM11 [SIGNOR; PMID 34199813]
27. RPS27A+UBE2NL complex activates TRIM11 [SIGNOR; PMID 34199813]
28. RPS27A+UBE2Q1 complex activates TRIM11 [SIGNOR; PMID 34199813]
29. RPS27A+UBE2Q2 complex activates TRIM11 [SIGNOR; PMID 34199813]
30. RPS27A+UBE2R2 complex activates TRIM11 [SIGNOR; PMID 34199813]
31. RPS27A+UBE2S complex activates TRIM11 [SIGNOR; PMID 34199813]
32. RPS27A+UBE2T complex activates TRIM11 [SIGNOR; PMID 34199813]
33. RPS27A+UBE2U complex activates TRIM11 [SIGNOR; PMID 34199813]
34. RPS27A+UBE2V1 complex activates TRIM11 [SIGNOR; PMID 34199813]
35. RPS27A+UBE2V2 complex activates TRIM11 [SIGNOR; PMID 34199813]
36. RPS27A+UBE2W complex activates TRIM11 [SIGNOR; PMID 34199813]
37. RPS27A+UBE2Z complex activates TRIM11 [SIGNOR; PMID 34199813]
38. UBA52+UBE2A complex activates TRIM11 [SIGNOR; PMID 34199813]
39. UBA52+UBE2B complex activates TRIM11 [SIGNOR; PMID 34199813]
40. UBA52+UBE2C complex activates TRIM11 [SIGNOR; PMID 34199813]
41. UBA52+UBE2D1 complex activates TRIM11 [SIGNOR; PMID 34199813]
42. UBA52+UBE2D2 complex activates TRIM11 [SIGNOR; PMID 34199813]
43. UBA52+UBE2D3 complex activates TRIM11 [SIGNOR; PMID 34199813]
44. UBA52+UBE2D4 complex activates TRIM11 [SIGNOR; PMID 34199813]
45. UBA52+UBE2E1 complex activates TRIM11 [SIGNOR; PMID 34199813]
46. UBA52+UBE2E2 complex activates TRIM11 [SIGNOR; PMID 34199813]
47. UBA52+UBE2E3 complex activates TRIM11 [SIGNOR; PMID 34199813]
48. UBA52+UBE2G1 complex activates TRIM11 [SIGNOR; PMID 34199813]
49. UBA52+UBE2G2 complex activates TRIM11 [SIGNOR; PMID 34199813]
50. UBA52+UBE2H complex activates TRIM11 [SIGNOR; PMID 34199813]
51. UBA52+UBE2I complex activates TRIM11 [SIGNOR; PMID 34199813]
52. UBA52+UBE2J1 complex activates TRIM11 [SIGNOR; PMID 34199813]
53. UBA52+UBE2J2 complex activates TRIM11 [SIGNOR; PMID 34199813]
54. UBA52+UBE2K complex activates TRIM11 [SIGNOR; PMID 34199813]
55. UBA52+UBE2L3 complex activates TRIM11 [SIGNOR; PMID 34199813]
56. UBA52+UBE2L5 complex activates TRIM11 [SIGNOR; PMID 34199813]
57. UBA52+UBE2L6 complex activates TRIM11 [SIGNOR; PMID 34199813]
58. UBA52+UBE2M complex activates TRIM11 [SIGNOR; PMID 34199813]
59. UBA52+UBE2N complex activates TRIM11 [SIGNOR; PMID 34199813]
60. UBA52+UBE2NL complex activates TRIM11 [SIGNOR; PMID 34199813]
61. UBA52+UBE2Q1 complex activates TRIM11 [SIGNOR; PMID 34199813]
62. UBA52+UBE2Q2 complex activates TRIM11 [SIGNOR; PMID 34199813]
63. UBA52+UBE2R2 complex activates TRIM11 [SIGNOR; PMID 34199813]
64. UBA52+UBE2S complex activates TRIM11 [SIGNOR; PMID 34199813]
65. UBA52+UBE2T complex activates TRIM11 [SIGNOR; PMID 34199813]
66. UBA52+UBE2U complex activates TRIM11 [SIGNOR; PMID 34199813]
67. UBA52+UBE2V1 complex activates TRIM11 [SIGNOR; PMID 34199813]
68. UBA52+UBE2V2 complex activates TRIM11 [SIGNOR; PMID 34199813]
69. UBA52+UBE2W complex activates TRIM11 [SIGNOR; PMID 34199813]
70. UBA52+UBE2Z complex activates TRIM11 [SIGNOR; PMID 34199813]
71. UBB+UBE2A complex activates TRIM11 [SIGNOR; PMID 34199813]
72. UBB+UBE2B complex activates TRIM11 [SIGNOR; PMID 34199813]
73. UBB+UBE2C complex activates TRIM11 [SIGNOR; PMID 34199813]
74. UBB+UBE2D1 complex activates TRIM11 [SIGNOR; PMID 34199813]
75. UBB+UBE2D2 complex activates TRIM11 [SIGNOR; PMID 34199813]
76. UBB+UBE2D3 complex activates TRIM11 [SIGNOR; PMID 34199813]
77. UBB+UBE2D4 complex activates TRIM11 [SIGNOR; PMID 34199813]
78. UBB+UBE2E1 complex activates TRIM11 [SIGNOR; PMID 34199813]
79. UBB+UBE2E2 complex activates TRIM11 [SIGNOR; PMID 34199813]
80. UBB+UBE2E3 complex activates TRIM11 [SIGNOR; PMID 34199813]
81. UBB+UBE2G1 complex activates TRIM11 [SIGNOR; PMID 34199813]
82. UBB+UBE2G2 complex activates TRIM11 [SIGNOR; PMID 34199813]
83. UBB+UBE2H complex activates TRIM11 [SIGNOR; PMID 34199813]
84. UBB+UBE2I complex activates TRIM11 [SIGNOR; PMID 34199813]
85. UBB+UBE2J1 complex activates TRIM11 [SIGNOR; PMID 34199813]
86. UBB+UBE2J2 complex activates TRIM11 [SIGNOR; PMID 34199813]
87. UBB+UBE2K complex activates TRIM11 [SIGNOR; PMID 34199813]
88. UBB+UBE2L3 complex activates TRIM11 [SIGNOR; PMID 34199813]
89. UBB+UBE2L5 complex activates TRIM11 [SIGNOR; PMID 34199813]
90. UBB+UBE2L6 complex activates TRIM11 [SIGNOR; PMID 34199813]
91. UBB+UBE2M complex activates TRIM11 [SIGNOR; PMID 34199813]
92. UBB+UBE2N complex activates TRIM11 [SIGNOR; PMID 34199813]
93. UBB+UBE2NL complex activates TRIM11 [SIGNOR; PMID 34199813]
94. UBB+UBE2Q1 complex activates TRIM11 [SIGNOR; PMID 34199813]
95. UBB+UBE2Q2 complex activates TRIM11 [SIGNOR; PMID 34199813]
96. UBB+UBE2R2 complex activates TRIM11 [SIGNOR; PMID 34199813]
97. UBB+UBE2S complex activates TRIM11 [SIGNOR; PMID 34199813]
98. UBB+UBE2T complex activates TRIM11 [SIGNOR; PMID 34199813]
99. UBB+UBE2U complex activates TRIM11 [SIGNOR; PMID 34199813]
100. UBB+UBE2V1 complex activates TRIM11 [SIGNOR; PMID 34199813]
101. UBB+UBE2V2 complex activates TRIM11 [SIGNOR; PMID 34199813]
102. UBB+UBE2W complex activates TRIM11 [SIGNOR; PMID 34199813]
103. UBB+UBE2Z complex activates TRIM11 [SIGNOR; PMID 34199813]
104. UBC+UBE2A complex activates TRIM11 [SIGNOR; PMID 34199813]
105. UBC+UBE2B complex activates TRIM11 [SIGNOR; PMID 34199813]
106. UBC+UBE2C complex activates TRIM11 [SIGNOR; PMID 34199813]
107. UBC+UBE2D1 complex activates TRIM11 [SIGNOR; PMID 34199813]
108. UBC+UBE2D2 complex activates TRIM11 [SIGNOR; PMID 34199813]
109. UBC+UBE2D3 complex activates TRIM11 [SIGNOR; PMID 34199813]
110. UBC+UBE2D4 complex activates TRIM11 [SIGNOR; PMID 34199813]
111. UBC+UBE2E1 complex activates TRIM11 [SIGNOR; PMID 34199813]
112. UBC+UBE2E2 complex activates TRIM11 [SIGNOR; PMID 34199813]
113. UBC+UBE2E3 complex activates TRIM11 [SIGNOR; PMID 34199813]
114. UBC+UBE2G1 complex activates TRIM11 [SIGNOR; PMID 34199813]
115. UBC+UBE2G2 complex activates TRIM11 [SIGNOR; PMID 34199813]
116. UBC+UBE2H complex activates TRIM11 [SIGNOR; PMID 34199813]
117. UBC+UBE2I complex activates TRIM11 [SIGNOR; PMID 34199813]
118. UBC+UBE2J1 complex activates TRIM11 [SIGNOR; PMID 34199813]
119. UBC+UBE2J2 complex activates TRIM11 [SIGNOR; PMID 34199813]
120. UBC+UBE2K complex activates TRIM11 [SIGNOR; PMID 34199813]
121. UBC+UBE2L3 complex activates TRIM11 [SIGNOR; PMID 34199813]
122. UBC+UBE2L5 complex activates TRIM11 [SIGNOR; PMID 34199813]
123. UBC+UBE2L6 complex activates TRIM11 [SIGNOR; PMID 34199813]
124. UBC+UBE2M complex activates TRIM11 [SIGNOR; PMID 34199813]
125. UBC+UBE2N complex activates TRIM11 [SIGNOR; PMID 34199813]
126. UBC+UBE2NL complex activates TRIM11 [SIGNOR; PMID 34199813]
127. UBC+UBE2Q1 complex activates TRIM11 [SIGNOR; PMID 34199813]
128. UBC+UBE2Q2 complex activates TRIM11 [SIGNOR; PMID 34199813]
129. UBC+UBE2R2 complex activates TRIM11 [SIGNOR; PMID 34199813]
130. UBC+UBE2S complex activates TRIM11 [SIGNOR; PMID 34199813]
131. UBC+UBE2T complex activates TRIM11 [SIGNOR; PMID 34199813]
132. UBC+UBE2U complex activates TRIM11 [SIGNOR; PMID 34199813]
133. UBC+UBE2V1 complex activates TRIM11 [SIGNOR; PMID 34199813]
134. UBC+UBE2V2 complex activates TRIM11 [SIGNOR; PMID 34199813]
135. UBC+UBE2W complex activates TRIM11 [SIGNOR; PMID 34199813]
136. UBC+UBE2Z complex activates TRIM11 [SIGNOR; PMID 34199813]
137. Binding partners, no direction known: PAX6 [HPRD, SPIKE; PMID 16098226, 17145710]; TRIM11 [HINT, HPRD, Lit-BM-17; PMID 11331580, 22829933]; UBE2D2 [HINT, Lit-BM-17; PMID 21143188, 36192394]; UBE2N [HINT, Lit-BM-17; PMID 21143188, 25260751, 27173435]

Intercellular roles and location: intracellular